Pathway figure: Metabolism of glucose, fat, and glutamine in mitochondria
Paper: Mitochondria and tumorigenesis: Molecular basis and therapeutic implications. Chen Huang, et al. Genes Dis. 2026 Jan;13(1). PMC12508591, F3

Caption: Metabolism of glucose, fat, and glutamine in mitochondria. Glucose is oxidized to pyruvate through glycolysis in the cytoplasm and enters the TCA cycle in mitochondria in the form of acetyl-CoA.119 The inhibition of aerobic respiration of mitochondria in tumor cells creates the illusion that cells still undergo glycolysis under aerobic conditions.24 The metabolites in glycolysis can be used for the biosynthesis of various other substances.125 The intermediate products of the TCA cycle can also be used for other biosynthesis.126 FAO serves as an energy source in certain tumor cells,30 while also providing NADPH,133 used to maintain cell growth and proliferation, as well as respond to oxidative stress.134,135 In other types of cancer cells, the synthesis pathway of fat is greatly enhanced, and most of the fat produced is mainly used for biofilm construction.128 Amino acid metabolism also plays an important role in tumor cells. In addition to serving as a substrate for protein synthesis, amino acids can also drive energy and nucleotide generation, as well as maintain cellular redox homeostasis.34 Increased metabolism of glutamine is a key feature in many cancer cells.129 Glutamine can participate in energy metabolism, promote cell oxidation, and provide NADPH.145,146,148,149,151 ATP, adenosine triphosphate; NADPH, reduced nicotinamide adenine dinucleotide phosphate; FAO, fatty acid oxidation; TCA, tricarboxylic acid; FADH2, reduced flavine adenine dinucleotide; ACL, ATP citrate lyase synthase; CoA, coenzyme A; ETC, electron transfer chain; GLS, glutaminase; GSH, glutathione; GPT, glutamic-pyruvic transaminase; GDH, glutamic dehydrogenase; GGT, gamma-glutamyltransferase
